transglutaminase 7
KEGG ortholog K05623
Symbol: TGM7
EC: 2.3.2.13

[Functional classification]
- KEGG Orthology (KO) > Not Included in Pathway or Brite > Unclassified: metabolism > Enzymes with EC numbers
- Enzymes > 2. Transferases > 2.3  Acyltransferases > 2.3.2  Aminoacyltransferases > 2.3.2.13  protein-glutamine gamma-glutamyltransferase

[Genes in model organisms]
- Homo sapiens (human): TGM7
- Mus musculus (house mouse): Tgm7
- Rattus norvegicus (rat): Tgm7

[Cross-references]
- GO: 0003810
